S-(2-Methylbutanoyl)-dihydrolipoamide
KEGG compound C05118

[Properties]
  Formula: C13H25NO2S2
  Exact mass: 291.1327
  Mol weight: 291.48

[Cross-references]
  PubChem: 7542
  ChEBI: 28692
  NIKKAJI: J2.754.728A
